Organism: Homo sapiens

Regulation collected from pathway and interaction resources:
1. Binding partners, no direction known: NDUFAF5 [HINT, IntAct; PMID 27499296, 33961781]

Intercellular roles and location: intracellular

Target: NDUFAF8
Identifier: A1L188
Protein name: NADH dehydrogenase [ubiquinone] 1 alpha subcomplex assembly factor 8